MNXR196153: R08589

Reaction: 1,4-dihydroxy-6-naphthoate (MNXM6586) = cyclic dehypoxanthinylfutalosinate (MNXM7216)
Not balanced or not checked.
EC numbers: 1.14.-.-

The same reaction in each source database:
- ModelSEED rxn15755 (R08589): Cyclic de-hypoxanthine futalosine = 1,4-Dihydroxy-6-naphthoate
